Axin-1 (gene AXIN1, UniProt O15169, HMDBP14519); also called Axis inhibition protein 1, hAxin

Organism: Homo sapiens
Specific function: Component of the beta-catenin destruction complex required for regulating CTNNB1 levels through phosphorylation and ubiquitination, and modulating Wnt-signaling (PubMed:12192039, PubMed:27098453). Controls dorsoventral patterning via two opposing effects; down-regulates CTNNB1 to inhibit the Wnt signaling pathway and ventralize embryos, but also dorsalizes embryos by activating a Wnt-independent JNK signaling pathway (PubMed:12192039). In Wnt signaling, probably facilitates the phosphorylation of CTNNB1 and APC by GSK3B (PubMed:12192039). Likely to function as a tumor suppressor. Enhances TGF-beta signaling by recruiting the RNF111 E3 ubiquitin ligase and promoting the degradation of inhibitory SMAD7 (PubMed:16601693). Also component of the AXIN1-HIPK2-TP53 complex which controls cell growth, apoptosis and development (PubMed:17210684). Facilitates the phosphorylation of TP53 by HIPK2 upon ultraviolet irradiation (PubMed:17210684).
Domains: RGS (PF00615), AXIN1_TNKS_BD (PF16646), Axin_b-cat_bind (PF08833), DIX (PF00778)

Pathways:
Alzheimer disease (map05010); Basal cell carcinoma (map05217); Breast cancer (map05224); Colorectal cancer (map05210); Cushing syndrome (map04934); Endometrial cancer (map05213); Gastric cancer (map05226); Hepatocellular carcinoma (map05225); Hippo signaling pathway (map04390); Human papillomavirus infection (map05165); Pathways of neurodegeneration - multiple diseases (map05022); Signaling pathways regulating pluripotency of stem cells (map04550); Wnt signaling pathway (map04310)

Associated metabolites:
TGF-beta

Gene Ontology:
Biological process: multicellular organismal development; apoptotic process; positive regulation of transcription, DNA-dependent; regulation of intracellular estrogen receptor signaling pathway; positive regulation of peptidyl-threonine phosphorylation; positive regulation of JNK cascade; positive regulation of protein catabolic process; positive regulation of protein phosphorylation; regulation of Wnt receptor signaling pathway; positive regulation of peptidyl-serine phosphorylation; Wnt receptor signaling pathway; positive regulation of protein ubiquitination involved in ubiquitin-dependent protein catabolic process; negative regulation of canonical Wnt receptor signaling pathway; positive regulation of protein ubiquitination; positive regulation of canonical Wnt receptor signaling pathway; positive regulation of ubiquitin-protein ligase activity; cellular protein-containing complex assembly; activation of protein kinase activity; beta-catenin destruction complex assembly; beta-catenin destruction complex disassembly
Cellular component: cytosol; cytoplasm; nucleus; perinuclear region of cytoplasm; cytoplasmic vesicle; cell periphery; lateral plasma membrane; beta-catenin destruction complex
Molecular function: protein homodimerization activity; identical protein binding; protein kinase binding; beta-catenin binding; enzyme binding; signaling adaptor activity; ubiquitin protein ligase binding; SMAD binding; molecular adaptor activity; I-SMAD binding; armadillo repeat domain binding; signaling receptor complex adaptor activity

References:
PMID 15489334, PMID 18669648, PMID 15616553, PMID 11157797, PMID 15262978, PMID 9920888, PMID 17318175, PMID 12554650, PMID 16601693, PMID 11336703, PMID 23186163, PMID 24275569, PMID 9230313, PMID 10700176, PMID 12192039, PMID 12805222, PMID 16773576, PMID 18632848, PMID 19759537, PMID 21383061, PMID 21478859, PMID 21799911, PMID 27098453, PMID 28829046, PMID 10811618, PMID 12101426